Pathway figure: Emerging role of Arid5a in cancer: A new target for tumors
Paper: The emerging role of Arid5a in cancer: A new target for tumors. Kishan Kumar Nyati, et al. Genes Dis. 2023 May;10(3):813-824. PMC10308073, F1
Text mining of the figure suggests these Homo sapiens genes: IRF6, CHUK, IKBKB, IKBKG, IKBKE, TBK1, NFKB1, TLR4, ARID5A, IL6, APP, AAAS, AAA1

Caption: Contribution of AT-rich interactive domain 5a (Arid5a) to interleukin (IL)-6 production and disease. The innate immune response is generated by pathogen-associated molecular patterns, which are recognized by pathogen-recognition receptors and lead to the expression of proinflammatory mediators. For example, toll-like receptor 4 recognizes lipopolysaccharide and activates the IKK/NF-κB signaling pathway. The IKK complex phosphorylates Regnase-1 and promotes transcription of IL-6 and Arid5a. Regnase-1 binds to the IL-6 mRNA and degrades it. In the nucleus, Arid5a binds to genes encoding transcription factors, such as Ppar-γ2, to inhibit their expression. Furthermore, Arid5a is shuttled to the cytoplasm under inflammatory conditions, where it interferes with the destabilizing effect of Regnase-1. Arid5a is involved in IL-6 mRNA stabilization, and the resulting increase in IL-6 production is associated with inflammation and autoimmune diseases. “Reprinted from Frontiers in Immunology, 10, Kishan Kumar Nyati, Riddhi Girdhar Agarwal, Praveen Sharma, Tadamitsu Kishimoto, Arid5a regulation and the roles of Arid5a in the inflammatory response and disease, article 2790, copyright (December 2019), under the terms of the creative commons attribution license (CC-BY)”, https://www.frontiersin.org/articles/10.3389/fimmu.2019.02790/full.
